Citrate cycle (TCA cycle)

ModelSEED model template for Gram-positive bacteria, version 7. Each reaction is followed by the functional roles that bring it into a model.

NAD + Isocitrate => NADH + CO2 + 2-Oxoglutarate (rxn00505; conditional)
2-Oxoglutarate + TPP + H+ => CO2 + 3-Carboxy-1-hydroxypropyl-ThPP (rxn00441; conditional)
  requires: 2-oxoglutarate dehydrogenase E1 component (EC 1.2.4.2)
Lipoamide + 3-Carboxy-1-hydroxypropyl-ThPP <=> TPP + S-Succinyldihydrolipoamide (rxn02376; conditional)
  requires: 2-oxoglutarate dehydrogenase E1 component (EC 1.2.4.2)
Succinyl-CoA + Dihydrolipoamide <=> CoA + S-Succinyldihydrolipoamide (rxn01872; conditional)
  requires: Dihydrolipoamide succinyltransferase component (E2) of 2-oxoglutarate dehydrogenase complex (EC 2.3.1.61)
CoA + Succinate + ITP <=> Phosphate + Succinyl-CoA + IDP (rxn00520; conditional)
  requires: Succinyl-CoA ligase [GDP-forming] beta chain (EC 6.2.1.4)
NADP + Isocitrate <=> NADPH + H+ + Oxalosuccinate (rxn01387; conditional)
  requires: Isocitrate dehydrogenase [NADP] (EC 1.1.1.42)
H+ + Oxalosuccinate => CO2 + 2-Oxoglutarate (rxn00199; conditional)
  requires: Isocitrate dehydrogenase [NADP] (EC 1.1.1.42)